DNA2 (DNA replication helicase 2 homolog (yeast))
Signalling relations curated in SPIKE. Organism: Homo sapiens.

Downstream: DNA2 activates (+) Damage processing [Tomimatsu 2009, PMID 19444312] [Zhu 2008, PMID 18805091]